Hyalinosis, Segmental Glomerular
Organism: Homo sapiens
Source: DisGeNet, disease

Members (28):
ACTA2, ACTN4, AGT, ANLN, APOL1, CCN2, CD2AP, COL4A1, CRB2, EDN1, FN1, GNAQ, HAVCR1, INF2, MPV17, MYH10, MYH9, MYO1E, NOS2, NPHS1, NPHS2, PAX2, PCNA, SERPINE1, SPP1, TGFB1, TRPC6, ZMPSTE24